Regulon: GntR regulon
Organism: Bacillus subtilis 168
Source: DBTBS 4.1
Positions: relative to the transcription start
negatively autoregulates the expression of the gntRKPZ operon; inactivated by gluconate; suggested consensus of the gntR family is ACNNNTATANANNTAT
Regulator gene: transcriptional regulator (GntR-gluconate)
Factor type: GntR
Consensus sequence: ATACTTGTATACAAGTAT

Repressed targets (1):
Operon gntRKPZ
  - gntR, transcriptional regulator (GntR-gluconate): SigA promoter, site ATACTTGTATACAAGTATACTC at -10:+12, Yoshida K, et al. (1995): SDM GS FT
